One subsystem of iECNA114_1301, a genome-scale metabolic model of Escherichia coli NA114: 1 reaction and 1 gene.
The model file names no subsystems; reactions are grouped by the subsystem or pathway that their identifiers have in BiGG, VMH, KEGG or MetaCyc, so a group may be only a fragment of its pathway.

reaction | equation | compartment | EC | gene rule | PMID
Selenophosphate synthase | ATP + H2O + Selenide → AMP + Phosphate + Selenophosphate | cytosol | 2.7.9.3 | selD | -

Subsystem: Selenoamino acid metabolism